Reactions and enzymes of one metabolic pathway
- lycopene elongase/hydratase (flavuxanthin-forming) (EC 2.5.1.149): Dimethylallyl diphosphate + Lycopene + Acceptor + H2O <=> Nonaflavuxanthin + Reduced acceptor + Diphosphate
   note: This conversion involves both a prenylation and a hydroxylation reaction |CITS: [11511870][11432736][20802040]|.; natural substrates, generic
   ids: MetaCyc RXN18HP-8
- lycopene elongase/hydratase (flavuxanthin-forming) (EC 2.5.1.149): Dimethylallyl diphosphate + Nonaflavuxanthin + Acceptor + H2O <=> Flavuxanthin + Reduced acceptor + Diphosphate
   note: This conversion involves both a prenylation and a hydroxylation reaction |CITS: [11511870][11432736][20802040]|.; natural substrates, generic
   ids: MetaCyc RXN18HP-9
-  (EC 2.4.1.M35): UDP-alpha-D-glucose + sarcinaxanthin = sarcinaxanthin monoglucoside + UDP + H+
   note: natural substrates
   ids: MetaCyc RXN-19175
-  (EC 2.4.1.M35): UDP-alpha-D-glucose + sarcinaxanthin monoglucoside = sarcinaxanthin diglucoside + UDP + H+
   note: natural substrates
   ids: MetaCyc RXN-19176
-  (EC 5.5.1.M10): flavuxanthin = sarcinaxanthin
   note: natural substrates
   ids: MetaCyc RXN-19171
Gene names in square brackets are Swiss-Prot proteins with that EC number.

Pathway: sarcinaxanthin diglucoside biosynthesis (MetaCyc pathway; reactions matched in BKMS-react)